5-hydroxyadamantan-2-one (cpd24786) in ModelSEED biochemistry

formula C10H14O2, charge 0, mass 166.0; SMILES O=C1C2CC3CC1CC(O)(C3)C2; InChIKey TZBDEVBNMSLVKT-UHFFFAOYSA-N

MetaCyc CPD-744

Formed in:
- NADH + O2 + H+ + 2-adamantanone => H2O + NAD + 5-hydroxyadamantan-2-one (rxn20720, EC 1.14.-.-)
- O2 + 2 H+ + 2-adamantanone + 2 Reduced-Putidaredoxins <=> H2O + 5-hydroxyadamantan-2-one + 2 Oxidized-Putidaredoxins (rxn41773)
Consumed in:
- NADH + O2 + H+ + 5-hydroxyadamantan-2-one => H2O + NAD + 1-hydroxy-4-oxahomoadamantan-5-one (rxn20721, EC 1.14.13.-)
- O2 + FMNH2 + 5-hydroxyadamantan-2-one => H2O + FMN + 1-hydroxy-4-oxahomoadamantan-5-one (rxn44481)